A drug

Properties:
Formula: C24H25FNO4. Na
Exact mass: 433.1665
Mol weight: 433.45

Efficacy:
Antihyperlipidemic, HMG-CoA reductase inhibitor

Diseases:
Hypercholesterolemia (Heterozygous familial)
Mixed dyslipidemia

Targets:
HMGCR

Pathways of the targets:
Terpenoid backbone biosynthesis (hsa00900)

Metabolism:
Enzyme: CYP2C9, CYP3A4
Transporter: SLCO1B1

Interactions:
CYP inhibition: CYP2C9
Transporter inhibition: ABCB11

Class:
Hypolipidemic agent
DG01946  Hypolipidemic agent
DG01660  HMG-CoA reductase inhibitor
Metabolizing enzyme substrate
DG01642  CYP2C9 substrate
DG01633  CYP3A/CYP3A4 substrate
DG02913  CYP3A4 substrate
Metabolizing enzyme inhibitor
DG01643  CYP2C9 inhibitor
Transporter substrate
DG02856  SLCO1B1 substrate
Transporter inhibitor
DG02882  ABCB11 inhibitor

Name of this drug: Fluvastatin sodium (JAN/USP)
KEGG drug D00892
Also called: Lescol (TN)

Classification:
Anatomical Therapeutic Chemical (ATC) classification > C CARDIOVASCULAR SYSTEM > C10 LIPID MODIFYING AGENTS > C10A LIPID MODIFYING AGENTS, PLAIN > C10AA HMG CoA reductase inhibitors > C10AA04 Fluvastatin
USP drug classification > Cardiovascular Agents > Dyslipidemics, HMG CoA Reductase Inhibitors > Fluvastatin
USP drug classification > Kidney Agents > HMG CoA Reductase Inhibitors > Fluvastatin
Therapeutic category of drugs in Japan > 2  Agents affecting individual organs > 21  Cardiovascular agents > 218  Hyperlipidemia agents > 2189  Others
Drug groups > Hypolipidemic agent > DG01946  Hypolipidemic agent > DG01660  HMG-CoA reductase inhibitor > DG00354  Fluvastatin
Drug groups > Metabolizing enzyme substrate > DG01642  CYP2C9 substrate > DG00354  Fluvastatin
Drug groups > Metabolizing enzyme substrate > DG01633  CYP3A/CYP3A4 substrate > DG02913  CYP3A4 substrate > DG00354  Fluvastatin
Drug groups > Metabolizing enzyme inhibitor > DG01643  CYP2C9 inhibitor > DG00354  Fluvastatin
Drug groups > Transporter substrate > DG02856  SLCO1B1 substrate > DG00354  Fluvastatin
Drug groups > Transporter inhibitor > DG02882  ABCB11 inhibitor > DG00354  Fluvastatin
Target-based classification of drugs > Enzymes > Oxidoreductases (EC1) > Dehydrogenases > HMGCR
Drug metabolizing enzymes and transporters [br08309.html] > Drug metabolizing enzymes
Drug metabolizing enzymes and transporters [br08309.html] > Drug transporters

Comment:
Therapeutic category: 2189
ATC code: C10AA04
Chemical structure group: DG00354
Product (DG00354): D00892<JP/US>

Cross-references:
CAS: 93957-55-2
PubChem: 7847956
ChEBI: 5137
LigandBox: D00892
J-GLOBAL: J556.740H
